Caption: Network and function analysis of differential metabolites using IPA database. The red nodes represent the upregulated metabolites. Green nodes represent the downregulated metabolites. CP represents the signaling pathway related to the changed metabolites.
Paper: Serum Metabonomic Study of Patients With Acute Coronary Syndrome Using Ultra-Performance Liquid Chromatography Orbitrap Mass Spectrometer. Lei Song, et al. Front Cardiovasc Med. 2021;8:637621. PMC7953136, F6
Pathway figure: Network and function analysis of differential metabolites using IPA database
